Pitpnb, phosphatidylinositol transfer protein, beta (Mus musculus)
============================================================

Lipid-related gene in the LIPID MAPS Proteome Database (LMP003239). Gene ID 56305. UniProt Q8JZZ5, P53811.

Synonyms: PI-TP-beta
Alternate names: phosphatidylinositol transfer protein beta isoform; Pitp beta; ptdInsTP beta; ptdIns transfer protein beta; phosphotidylinositol transfer protein, beta
Map Location: 5 F 5
Summary: This gene encodes a member of the phosphatidylinositol transfer protein family. The encoded protein catalyzes the transfer of phospholipids (phosphatidylinositol and phosphatidylcholine) between membranes. Alternative splicing results in multiple transcript variants. [provided by RefSeq, Aug 2014]
Function: Catalyzes the transfer of PtdIns and phosphatidylcholine between membranes.
Ptm: Constitutive phosphorylation of Ser-262 has no effect on phospholipid transfer activity but is required for Golgi targeting. {ECO:0000269 PubMed:11953429}.
Similarity: Belongs to the PtdIns transfer protein family. PI transfer class I subfamily. {ECO:0000305}.
Subcellular Location: Cytoplasm. Golgi apparatus.
Reactome pathways: Glycerophospholipid biosynthesis; Metabolism; PI and PC transport between ER and Golgi membranes; PI Metabolism
GO function: phospholipid binding (ISA)
GO process: in utero embryonic development (IMP); transport (IEA)
GO component: extracellular vesicular exosome (IEA); Golgi apparatus (IEA)
Domains: Phosphatidylinositol transfer protein; START-like domain